MCHR2-AS1 (Homo sapiens): relations recorded in Comparative Toxicogenomics Database

MCHR2-AS1 is affected by Aflatoxin B2 alpha [PMID 30157460]; benzo[a]pyrene [PMID 30157460]; benzo[e]pyrene [PMID 30157460]; malathion [PMID 37047231]; methapyrilene [PMID 30157460].